A compound

[Properties]
- Formula: C21H26N2O
- Exact mass: 322.2045
- Mol weight: 322.44

[Classification]
- Narcotics and psychotropics in Japan [br08308.html] > Narcotics by Cabinet Order Article 1 (163 substances)

The compound described above: Acetylfentanyl
KEGG compound C22756
Also called: N-(1-Phenethylpiperidin-4-yl)-N-phenylacetamide

[Cross-references]
- CAS: 3258-84-2
- PubChem: 497620111
- ChEBI: 233556
